MNXR167460: reaction in the MetaNetX namespace

Reaction: (9Z,12Z,15Z)-octadecatrienoate (MNXM1108303) + 1,3-di-(9Z,12Z,15Z)-octadecatrienoylglycerol (MNXM124548) + H(+) (MNXM1) = 1,2,3-tri-(9Z,12Z,15Z)-octadecatrienoylglycerol (MNXM85981) + H2O (WATER)
Mass and charge balanced.
Compounds:
- (9Z,12Z,15Z)-octadecatrienoate (MNXM1108303; chebi:32387), C18H29O2, charge -1, SMILES CC/C=C\C/C=C\C/C=C\CCCCCCCC(=O)[O-]
- 1,3-di-(9Z,12Z,15Z)-octadecatrienoylglycerol (MNXM124548; chebi:75852), C39H64O5, charge 0, SMILES CC/C=C\C/C=C\C/C=C\CCCCCCCC(=O)OCC(O)COC(=O)CCCCCCC/C=C\C/C=C\C/C=C\CC
- H(+) (MNXM1; mnx:PROTON), H, charge 1, SMILES [H+]
- 1,2,3-tri-(9Z,12Z,15Z)-octadecatrienoylglycerol (MNXM85981; chebi:75845), C57H92O6, charge 0, SMILES CC/C=C\C/C=C\C/C=C\CCCCCCCC(=O)OCC(COC(=O)CCCCCCC/C=C\C/C=C\C/C=C\CC)OC(=O)CCCCCCC/C=C\C/C=C\C/C=C\CC
- H2O (WATER; mnx:WATER), H2O, charge 0, SMILES [H]O[H]

The same reaction in each source database:
- Rhea 38411: 1,2,3-tri-(9Z,12Z,15Z)-octadecatrienoylglycerol + H2O = 1,3-di-(9Z,12Z,15Z)-octadecatrienoylglycerol + (9Z,12Z,15Z)-octadecatrienoate + H(+)
